SBML model, repository sybila/biodivine-boolean-models: IL-6 Signalling (part 1 of 3)

Publication: PMID 21968890

The pro-inflammatory cytokines interleukin 1 (IL-1) and 6 (IL-6) are crucially involved in the regulation of a multitude of physiological processes, in particular coordinating the immune response upon bacterial infection and tissue injury. Both interleukins induce complex signalling cascades and trigger the production of mitogenic, pro-proliferative, anti-apoptotic, chemotactic, and pro-angiogenic factors thereby affecting the delicate balance between regenerationvs. invasive growth, tumourigenesis and metastasis. Moreover, several links to insulin resistance have been found within their associated signalling networks. Focusing on this from a systems biology perspective, we introduce comprehensive large-scale network models of IL-1 and IL-6 signalling which are based on a logical modelling approach and reflect the current biological knowledge. Theoretical network analysis enabled us to uncover general topological features and to make testable predictions on the stimulus-response behaviour of the networks. In this context, non-intuitive network-wide species dependencies as well as structures of regulatory feedback and feed-forward mechanisms could be characterised. By integrating high-throughput phosphoproteomic data from primary human hepatocytes we optimised the model structures to obtain models with high prediction accuracy for hepatocytes. Our model-based data analysis, for instance, suggested model modifications regarding (i) Akt contribution to IL-1-stimulated p38 MAPK activation and (ii) insignificant p38 MAPK activation in response to IL-6. In light of the presented results and in conjunction with the detailed model documentations, both models hold great potential for theoretical studies and practical applications.

Compartments: extracellular; cytosol

Species
- pias3 [extracellular]: symbol S_4; fixed. Protein inhibitor of activated STAT, 3 UniProt ID: Q9Y6X2
- pten [extracellular]: symbol S_5; fixed. Phosphatase and tensin homolog
- pias1 [extracellular]: symbol S_29; fixed. Protein inhibitor of activated STAT, 1 UniProt ID: O75925
- mtor [extracellular]: symbol S_33; fixed. Mechanistic target of rapamycin (serine/threonine kinase) UniProt ID: P42345
- cyt_ptpe [extracellular]: symbol S_43; fixed. Protein tyrosine phosphatase, non-receptor type 13 UniProt ID: Q12923
- phlpp [extracellular]: symbol S_45; fixed. PH domain and leucine rich repeat protein phosphatase 1 UniProt ID:O60346 Gene N
- il6 [extracellular]: symbol S_50; fixed. Interleukin 6 (interferon, beta 2) [Homo sapiens(human)]
- ship [extracellular]: symbol S_54; fixed. Inositol polyphosphate-5-phosphatase, 145kDa
- slim [extracellular]: symbol S_61; fixed. Four and a half LIM domains 1 UniProt ID: Q13642
- gab1_kin [extracellular]: symbol S_67; fixed. A yet unknown alternative Gab1 tyrosine protein kinase, located at the plasma membrane [1].
- pdk1 [extracellular]: symbol S_70; fixed. 3-phosphoinositide-dependent protein kinase 1 Uniprot ID: Q15118 Gene Name: PDPK1
- sirp1a [extracellular]: symbol S_78; fixed. Signal-regulatory protein alpha UniProt ID: P78324
- gp130m [extracellular]: symbol S_82; fixed. Membrane-bound gp130 [1]. Interleukin 6 signal transducer (gp130, oncostatin M receptor)
- ros [extracellular]: symbol S_85; fixed. Reactive oxygen species, such as enzymatic intermediates. Click here for more examples.
- nfkb [extracellular]: symbol S_86; fixed. Referring to p65(RelA):p50 heterodimers in this context [1]. Nuclear factor
- dum_cebp_saa [cytosol]: symbol S_1; initial 0; levels 0-1. Dummy Species [1].
- gp80s_a [cytosol]: symbol S_2; initial 0; levels 0-1. Ligand-occupied gp80s [1]. Interleukin 6 receptor
- mtorc1 [cytosol]: symbol S_3; initial 0; levels 0-1. mTOR complex 1 consisting of mTOR, mLST8, RAPTOR and DEPTOR [1]: Mechanistic target of rapamycin (serine/threonine kinase) UniProt ID: P42345
- erk12 [cytosol]: symbol S_6; initial 0; levels 0-1. For this model, erk 1 is not differentiated from erk2. This node therefore represents either erk 1 or erk 2 [1]. Mitogen-activated protein kinase 3
- ras [cytosol]: symbol S_7; initial 0; levels 0-1. Ras-like Protein UniProt Accession ID: P0CQ42
- gp130s [cytosol]: symbol S_8; initial 0; levels 0-1. Soluble GP130 [1]. Interleukin 6 signal transducer (gp130, oncostatin M receptor)
- pro_hgf [cytosol]: symbol S_9; initial 0; levels 0-1. Inactive HGF precursor Hepatocyte growth factor (hepapoietin A; scatter factor) [Homo sapiens (human)] UniProt ID:&n
- tdum_socs1_vav [cytosol]: symbol S_10; initial 0; levels 0-1. Timescale dummy species [1].
- mekk1 [cytosol]: symbol S_11; initial 0; levels 0-1. Mitogen-activated protein kinase kinase kinase 1, E3 ubiquitin protein ligase UniProt ID: Q13233
- irs1_ps [cytosol]: symbol S_12; initial 0; levels 0-1. Insulin receptor substrate 1
- tdum_socs3_shp2 [cytosol]: symbol S_13; initial 0; levels 0-1. Timescale dummy species [1].
- a2m_gfbg [cytosol]: symbol S_14; initial 0; levels 0-1. This node represents alpha2-macroglobulin and gamma fibirnogen [1]. Alpha-2-macroglobulin [Homo sapiens (human)]
- camk24 [cytosol]: symbol S_15; initial 0; levels 0-1. Represents Ca2+/Calmodulin (CAM- dependent protein kinase 2 or Ca2+/Calmodulin (CAM- dependent protein kinase 4 [1]: Calcium/calmodulin-dependent protein kinase II beta
- dum_gp80_a_il6rc [cytosol]: symbol S_16; initial 0; levels 0-1. Dummy Species [1].
- mek4 [cytosol]: symbol S_17; initial 0; levels 0-1. Mitogen-activated protein kinase kinase 4 [Homo sapiens (human)]
- junb [cytosol]: symbol S_18; initial 0; levels 0-1. jun B proto-oncogene UniProt ID: P17275
- vav [cytosol]: symbol S_19; initial 0; levels 0-1. Proto-oncogene vav UniProt ID: P15498
- stat3_py [cytosol]: symbol S_20; initial 0; levels 0-1. Y-phosphorylated and homodimerised STAT3 [1]. Signal transducer and activator of transcription 3 (acute-phase response factor) (STAT3) UniProt Accession ID: P40763 Gene Name: STAT3 Gene ID: 6774
- cebpd [cytosol]: symbol S_21; initial 0; levels 0-1. UniProt ID: P49716 Recommended name: CCAAT/enhancer-binding protein delta
- var_app [cytosol]: symbol S_22; initial 0; levels 0-1. Various hepatic acute-phase plasma protein (APP) gene promoters [1].
- il6rc [cytosol]: symbol S_23; initial 0; levels 0-1. Functional il-6 receptor complex [1]: Interleukin 6 receptor UniProt ID: P08887
- il6rc_p [cytosol]: symbol S_24; initial 0; levels 0-1. Phosphorylated functional il-6 receptor complex [1]: Interleukin 6 receptor UniProt ID: P08887
- pkcd [cytosol]: symbol S_25; initial 0; levels 0-1. Protein kinase C, delta
- tdum_shp2_stat3_py [cytosol]: symbol S_26; initial 0; levels 0-1. Timescale dummy species [1].
- mek6 [cytosol]: symbol S_27; initial 0; levels 0-1. Mitogen-activated protein kinase kinase 6 [Homo sapiens(human)]
- mek1 [cytosol]: symbol S_28; initial 0; levels 0-1. Mitogen-activated protein kinase kinase 1 [Homo sapiens(human)]